Kinetic measurements of one enzymatic reaction
Solanum tuberosum: 2-methylacyl-CoA dehydrogenase (EC 1.3.99.12), 2MBCD (Q9FS88). Source: Convergent evolution of a 2-methylbutyryl-CoA dehydrogenase from isovaleryl-CoA dehydrogenase in Solanum tuberosum (PMID 15574432).
  forward direction; tissue sprout; recombinant; pH 8, 32 °C; kcat/Km((S)-2-Methylbutanoyl-CoA) 1.79e+06 M^-1 s^-1, concentration((S)-2-Methylbutanoyl-CoA) 1e-07 to 5e-05 M, Km((S)-2-Methylbutanoyl-CoA) 1e-06 M, kcat 1.77 s^-1, concentration(Electron-transferring flavoprotein) 1e-06 M, Vmax 9.833e-09 mol/s

Reaction: Electron-transferring flavoprotein + (S)-2-Methylbutanoyl-CoA <-> 2-Methylbut-2-enoyl-CoA + Reduced electron-transferring flavoprotein (SABIO-RK)